Genistein (part 1 of 6)
Homo sapiens, Comparative Toxicogenomics Database, MeSH D019833

Genistein results in increased expression of mRNA:
- ABHD11, ADGRG1, ADRA2C, AGPAT2, AK4, ALPI, ALPP, AMPD2, ANKRD30A, BAG3, BHLHA15, CACNA1I, CAPN15, CAPS, CARD10, CCDC86, CCND2, CDC42EP1, CISH, CKB, CLUH, CMTM7, COL6A1, CRISPLD1, CTNND2, CYBC1, DEGS2, DEPTOR, DGKE, DLG5, DOHH, DOK7, DUSP2, DUSP6, DVL1, EPB41L1, ESPNP, FAM43A, FBLN1, FHL2, FUT3, FUT5, FZD5, GADD45G, GAS6, GPSM1, HCN2, HEXD, HK2, HR, HSD11B2, IER5L, IL1R2, IL4R, IPO4, KAZN, KCNJ5-AS1, KCNK15, LFNG, LRP5L, LRP8, MAB21L4, MATK, MCRIP2, MFNG, MIR663A, MMP17, MYBBP1A, MYO18A, NAB2, NARF, ASPNAT, NCOA4, NHERF1, NOL6, NOP2, NPIPB3, NPPC, NR4A1, NXNL2, OGFR, P2RY11, PALM, PDCD11, PEG10, PGAM5, PGPEP1, PIPOX, PLAT, PLPP3, POLRMT, PPAN, PPARGC1B, PPM1J, PPP1R1B, PUS1, PWP2, QSOX2, RABEPK, RAPGEFL1, RASA3, RASGRP1, RHOBTB1, RHOU, RRP12, RRP9, RRS1, SALL1, SIAH2, SLC16A3, SLC19A1, SLC22A5, SLC25A19, SLC25A22, SLC47A2, SLC5A6, SLC6A12, SLC7A5P1, SLC7A5P2, SLIT3, SMG1, SMOX, SNHG4, SNORA61, SNORA63, SRM, STEAP3, SYNJ2, TACSTD2, TLL2, TNFRSF25, TRIM25, TTLL12, TWNK, UBQLN4, VASN, WDR3, XXYLT1 (PMID 23019147)
- ABCC13, AGR2, AP1S2, APOBEC3B, AREG, ARL3, ASPM, ATAD2, AURKA, AURKB, BIRC5, BUB1B, CA12, CCNA2, CCNB2, CDC20, CDC45, CDC6, CDK1, CDK2, CDT1, CENPA, CENPF, CENPN, CENPU, CHEK1, CHSY1, CKS1B, CLIC6, COL12A1, CPAP, CTPS1, CYP1A1, CYP1B1, DAD1, DEPDC1B, DHRS2, DTL, DTYMK, EBP, ECT2, EMP2, FANCI, FBXO32, FBXO5, FEN1, FKBP4, GFRA1, GGH, GINS1, GINS2, GREB1, H2AX, H2AZ1, HADH, HMGB2, ILF2, ITPK1, KAT14, KIF11, KIF14, KIF15, KIF20A, KIF23, KIF4A, KPNA2, MAD1L1, MASTL, MCM10, MCM2, MCM6, MCM7, MELK, MLF1, MPHOSPH9, MYB, MYBL2, MYC, NCAPD2, NCAPG, NDC80, OLFM1, OLFML3, PBK, PCLAF, PCNA, PCP4, PLK4, PLOD1, PPP2R2C, PRC1, PRIM1, PTGER3, RACGAP1, RAD51, RAD51AP1, RAD51C, RNASEH1, RRM2, SAC3D1, SFXN2, SLC39A8, SMC2, SMC4, STC2, STMN1, TACC3, TFF3, THBS1, TK1, TMEM38B, TMEM97, TMPO, TOP2A, TPM3, TRIP13, TUBB6, TYMS, UBE2C, UBE2T, UHRF1, UNG, ZNF703, ZWINT (PMID 16474171)
- AARS1, ARF4, ATP1A1, BCL10, BMP2K, CA13, CEP44, CHAC1, CUZD1, DHX30, DNAJC3, EHHADH, ERO1B, FBN2, GADD45A, HES6, HSD17B12, HSP90B1, HYOU1, INHBE, ITGB1, JAK2, KCNS3, KDELR2, KLF4, KLHL18, LAMP3, MAFF, MANF, MAST2, MATN3, MAX, MORN3, MXD1, NEAT1, NGFR, NUP58, OSBPL6, PAG1, PCCA, PKIB, PLPP5, PPP2R5C, RABGGTB, RBM17, RTN4, SARS1, SCFD1, SCML1, SEC61B, SERP1, SERPINE2, SESN2, SLC16A1, SSR1, TCEA1, TMED10, TMEM39A, TMEM40, TNFRSF10B, TRIB3, TUBB2B, YIPF5, ZBTB21, ZNF503 (PMID 26865667)
- ADAMTS9, ALPG, ANAPC1, ANO1, ASRGL1, BICD1, BNIP1, CA2, CABLES1, CAPN9, CARS1, CBFA2T3, CEBPB, CEBPD, CHAC2, CILP, CORO1C, DHRS3, DOK4, EPB41L2, ERCC3, ESPN, ETNK2, FOXD1, G0S2, GALNT4, GDPD5, GLRX2, HES2, HIVEP1, IMPDH2, IPO13, KCNF1, KCNJ5, KCTD20, MET, MFN2, MLPH, MSMB, NCMAP, NEIL2, NIPBL, NRTN, PDCD7, PIM1, PLCB1, PLPPR2, POLR2C, PRKAR2A, MAK16, RGS10, RTL10, S1PR3, SF3B5, SLC1A5, SLC31A1, SLC3A2, SLC6A6, SLCO2A1, TGFA, TSKU, ZKSCAN2, ZMYM3 (PMID 19371625)
- ABCA1, ACSL3, ADAMTS7, ALDH3A2, AMN1, CD82, CLDN1, CYP46A1, DCXR, DDIT3, DHFR2, DNAJC21, EPHX1, FZD3, GNG7, HCFC1R1, HSPA4L, INSIG1, IRF7, KLHL24, MAFB, MPND, MT1X, MYLIP, NINJ1, NQO1, OSGIN1, PABIR1, PDCD6IP, PPP1R14C, RNFT2, ROPN1L, RPL28, RRM2B, SESN1, SHBG, SLC22A17, SLC30A1, SLFN5, SORBS1, SRXN1, SULF2, THEM6, TNFSF9, TP53INP1, TSC22D1, ZC3H10 (PMID 18847459)
- ABCC11, ADIRF, APOD, C3, CBX6, CCDC69, CELSR2, COL18A1, CSTA, CTSC, DGAT2, DTX4, ELOVL3, SACK1D, FARP1, GLDC, GRB2, HEATR6, HMGCL, HSPA2, IFNL1, IGSF8, LRRC15, MAGEH1, MDC1, MNAT1, MPC1, MXRA7, NAAA, NPW, NRIP3, OTUB2, PCDHB2, PCDHB6, PDIA5, PITPNC1, PPP1R10, QSOX1, RBP4, RNASET2, SERPINA1, SRD5A3, STXBP1, SUSD3 (PMID 20884965)
- ADARB1, BMP2, BSN, CDKN1C, CDKN2B, CASZ1, ENPP1, FASN, FGFR3, GDF15, HMOX1, ID1, ID3, ID4, IGF2R, IL6R, IRS1, IRS2, LAMA1, MKNK2, MMP14, PLK3, RHOQ, TGFBR3, TRPV1 (PMID 22228119)
- ABI1, APAF1, ATG5, CASP8AP2, CTBP2, CUL2, CUX1, DFFB, GMNN, GZMA, MECP2, MNT, PDCD4, PHLDA2, PLAAT4, TIA1, TNFRSF11B, TP63, ZNF177 (PMID 15256057)
- ABHD2, FOXC1, MICAL2, MYBL1, NMRK1, PLAUR, PTGES, RCL1, RET, SGK1, SGK3, SVIL, TFAP2C, WWC1 (PMID 26865669)
- ATP5F1E, BRK1, CBR1, CD58, DRG2, DUSP1, EPOR, ERCC8, GAA, LEMD1, PRKCA, PZP, SMARCA4, STAR (PMID 16705744)
- ASNS, ASS1, IGFBP4, NRIP1, PCK2, PDZK1, PSAT1, RBBP8, RPS6KA3, SLC1A4, SLC7A5, TPD52L1 (PMID 15757668)
- BCHE, CDK8, DDC, DNAJB9, IDI1, PIK3R3, SCD, SEC24D, UGDH (PMID 15378649)
- ACLY, AQP3, CD44, MT-CO1, NOS3, PLOD3 (PMID 20706672)
- CITED2, MAOA, SLC6A14, TFF1, TGFB3 (PMID 11331657)
- CCND1, COX7A2L, EBAG9, JUN (PMID 17266178)
- ITPR1, PPP2R2B, PRNP, TXNRD1 (PMID 18444173)
- CDKN1A, ME1, UGT2B17 (PMID 16865672)
- AGT, GMPR (PMID 25136773)
- B4GALT1, EEIG1 (PMID 14605097)
- BRCA1, BRCA2 (PMID 16434996)
- CAT, SOD2 (PMID 20673057)
- CCN5, PRSS23 (PMID 23384675)
- CXCL8, EGR1 (PMID 15257099)
- CYP3A4, NR1I2 (PMID 29933105)
- DNMT1, HDAC6 (PMID 30684530)
- EGR3, WARS1 (PMID 15159206)
- ESRRA, NPR1 (PMID 16399490)
- GPX1, SOD1 (PMID 18686095)
- IL6, PLAU (PMID 18025290)
- ABCB1 (PMID 24685904)
- ABCC2 (PMID 21689630)
- ATF3 (PMID 21554132)
- BTG3 (PMID 19221000)
- CPT1A (PMID 16362726)
- CTSD (PMID 10376965)
- CXCL12 (PMID 22549810)
- CYP19A1 (PMID 15319488)
- CYP27B1 (PMID 15795327)
- CYP4F2 (PMID 21205922)
- ESR1 (PMID 11922773)
- ESR2 (PMID 16033089)
- FOS (PMID 15090535)
- HOXA10 (PMID 16632680)
- HSPB8 (PMID 23524099)
- KLK3 (PMID 12391264)
- MGMT (PMID 15703815)
- MT2A (PMID 10656621)
- PGR (PMID 11368622)
- PTEN (PMID 15829497)
- SLC5A5 (PMID 21738342)
- SOCS3 (PMID 16055089)
- SULT2A1 (PMID 23352501)
- UGT2B15 (PMID 16690804)
- VDR (PMID 12710998)

Genistein results in decreased expression of mRNA:
- ADAM15, AFDN, ALDOB, ANGPT1, ANK1, APLP2, ARF1, ATN1, ATXN2L, BAZ2A, BIRC5, BTG2, CAPN1, CBX6, CD44, CHAF1A, CLPTM1, COL18A1, CYBA, CYTH1, CYTH3, DCT, DNMT1, DRG2, EDC4, EEF2, EIF5A, EPHB4, ERCC2, ERLIN2, EXTL3, FAM168A, FANCC, FOXJ1, GBP1, GLUL, GNB2, GRB2, GSR, GSS, GTF2F1, HM13, HYI, IL4R, KCTD2, KDELR1, KRT34, KRT8, KRT8P12, LAMC1, LPAR2, MADD, MAP2K3, MAP4, MAZ, MED14, MED20, MRPL49, MTHFD1, MVD, NAP1L4, NAPA, NHSL3, NIPAL4, NMT1, NPIPA1, NR2C2, NR4A1, NRBP1, PA2G4, PIK3R2, PILRB, PLEC, PLXNB1, PRCC, PRPF8, PTMS, PWP2, RAB11B, RANGAP1, SCN8A, SEC61A1, SLC12A4, SMC5, SMG1, SNRPA, SPATA2L, SPIN1, SURF4, TEAD3, TELO2, TKT, TMED9, TNFRSF10B, TNFRSF12A, TUBB, TULP3, TXLNA, UBAP2L, USP20 (PMID 16705744)
- ACAA2, ACTB, ACTG1, ACTG2, ADCY7, AK2, AK5, ARPC2, ARPC3, ATIC, BCAR3, BID, CASP3, CAV1, CDK5, CDK6, CNN2, COL1A1, DGUOK, DLGAP5, DUSP6, E2F4, EGR1, EIF2S2, EIF4E, ELAVL1, ENC1, ESM1, FAS, FGF13, FGF5, HAS2, HGF, HMGA2, HPRT1, HSD17B10, IFNAR1, ILK, INHBA, INHBB, ITGA2, ITPA, MAP3K14, MAPKAPK5, MMP1, MYBL1, MYLK, NREP, NT5C, OXTR, PAICS, PAPSS2, PARVA, PDGFRA, PDGFRB, PHLDA1, PLEKHG2, PNPT1, POLI, PPP1R12A, PPP1R12B, PPP1R14B, PPP1R3C, PXN, RAD21, RARB, REV3L, RRM2, SERPINE1, SHC1, SHC3, SMAD3, SMURF1, VASP, VEGFC, YWHAE (PMID 22228119)
- ABCC5, ABCG5, ACTRT3, ADGRL3, AKAP12, ALDH1A1, AMIGO2, ARNT2, ATP1A2, BCL6, CDH6, CFI, CLIP2, CTSZ, DNAJB6, EDN1, EHF, EIF3B, ERCC6L2-AS1, FAT2, FRZB, FST, GABRE, GDF10, GLS, GNG11, GPX8, HADH, HOXB6, HSPA1A, HSPG2, IFIT1, KAT2B, KCNE3, KCNJ16, KCNK2, KIF20A, KLHL14, LEPR, LINC00899, LRP2, M1AP, MAP2K6, MXRA5, NELL1, NPAS3, NT5E, PELI2, PGK1, PLK1, PRIMA1, PRSS23, PTOV1, PXDN, RIPOR2, SLC15A2, SLC1A3, SLC8A1, SOX5, STC1, STS, TENM1, TNS2, TP53INP2, TSPAN1, VAV3, ZNF423, ZNF704 (PMID 26865667)
- ATF3, ATP1B1, BASP1, BHLHE40, BTG1, CAMK2N1, CDK2AP2, CDKN1A, CDKN2C, CDKN3, CEBPD, CLDN4, CYP1A1, EFNB2, ETS2, GADD45A, GPRC5A, H2AC6, H2BC21, ID3, JUP, L1CAM, MXD4, MYH6, NCOA3, NEDD9, PLPP2, PLPP3, POLD4, SLC7A11, SOX2, SOX4, SQSTM1, STEAP1, TCF25, TGFB2, TRIM16, UGT1A3, YPEL5, ZFP36L1 (PMID 16474171)
- ABCC3, ACKR2, ARSD, ASAH1, CNFN, CUTA, ECH1, FAM107A, FNDC5, FOLR1, GALR2, H2BC5, HSD17B14, IFITM3, IRS2, KRT17, LEFTY2, LGALS1, MAPK13, MDK, MEOX1, MFGE8, PCLAF, RBP1, RMI2, SAT1, SMAGP, SNHG32, SPSB3, SQLE, SSC4D, TINF2, TMEM121, TMEM54, TNFRSF25, TNNT1, TSC22D1, TSPAN12, VCPKMT (PMID 19371625)
- BMF, BNIP3L, C1orf53, CDKN1C, CHN2, CLDN16, CPA1, FGFR2, GDA, HBP1, HES1, IGFBP3, ITGB3, ITGB6, KRTAP2-2, KRTAP2-4, LRATD2, LXN, MIR492, NRARP, PLAU, PLK2, PNRC1, PPFIBP1, PRSS1, RASGEF1B, SCEL, SLC26A7, SMIM14, SPAG16, TMEM139, TMT1A, TMTC1, TP53INP1, TPK1, TRIM43, TRIM43B, ZBED2 (PMID 23019147)
- AQP1, CYGB, DSG3, EGF, FBN1, FBN2, FGF1, HAS1, IGF1, IL1A, KL, KRT5, MC1R, NOS2, PGR, POMC, PPARG, PTGER1, RAD23A, RXRA, SOD3, SRD5A2, TERT, TXN, TYRP1 (PMID 20706672)
- ACTA2, CCN1, CCN2, CNN1, COXFA4L3, CSRP1, DDIT3, DKK1, DUSP1, DUSP5, FHL2, GBP2, GDF15, KRT23, MAFF, RRS1, SCHIP1, TMEM40, TMEM45B, TPM1, TUBA4A (PMID 20884965)
- ALDH1A3, CAMKK2, DHCR24, ELOVL5, HOMER2, INPP4B, IQGAP2, KLK2, KLK3, MAF, NKX3-1, PMEPA1, SORD, SPDEF, STK39, TMPRSS2, TNFAIP8, UAP1 (PMID 15378649)
- ANKRD16, ANP32A, DBNDD2, DNAJC17, E2F2, HCST, HMGN2, ILF3, KCNIP3, MLKL, MSI2, NDUFB1, NHLRC2, TFPI, WDR4 (PMID 18847459)
- CCL4, CXCL14, ENPP2, KRAS, MMP9, PHF14, RGS16, RPS11, RPS19, SFRP4, SHOX2, TCF4, ZFPM2 (PMID 15256057)
- FADS2, HLA-DRA, IL15, IL1B, NFKBIA, NOS2, OCLN, PLA2G2A, PTGS1, SC5D, SOD2, STAT3, TGFB1 (PMID 20816778)
- ALAD, CCNG2, CLMN, DYRK2, EFNA1, EPHA4, KYNU, PIK3R3, PLEKHF2, RHBDF1, SSBP2, TFAP2A (PMID 26865669)
- AKT2, CYP1B1, EGFR, LIG3, NELL2, RRAD, SCD (PMID 15257099)
- FOXB1, GRIN1, LIF, LMO3, PCGF5, SYNPO, ZNF775 (PMID 25136773)
- MMP14, MMP15, MMP16, MMP2, TIMP1, TIMP2, TIMP3 (PMID 15754008)
- CCNA2, CCNB2, CDC25B, CDC25C, DUSP4, IGF1R (PMID 16865672)
- CYP4B1, PLP1, SERPINA1, TMCC2, TNFSF4, ZNF37A (PMID 18444173)
- ARHGDIA, ENO2, SELENBP1, SLC12A2 (PMID 15159206)
- ENO3, PRKCD, TP53I11 (PMID 15757668)
- HDAC2, HDAC3, KLF4 (PMID 29899271)
- ACP3, AR (PMID 12391264)
- CXCL8, SGK1 (PMID 21056929)
- DNMT3A, DNMT3B (PMID 23593078)
- ECE1, EDN2 (PMID 16399490)
- SULT1E1, UGT1A1 (PMID 18634814)
- ABCG2 (PMID 26850786)
- ADGRE5 (PMID 21738342)
- CCND1 (PMID 15955619)
- COMT (PMID 18192686)
- CYP19A1 (PMID 16965912)
- EP300 (PMID 30684530)
- ESR1 (PMID 11502892)
- ESR2 (PMID 15968319)
- ID1 (PMID 21554132)
- NOS3 (PMID 20021702)
- NQO1 (PMID 18497090)
- PROS1 (PMID 20926118)
- PTGS2 (PMID 10783318)
- VEGFA (PMID 19005980)
- WNT7A (PMID 16534752)

Genistein results in decreased expression of protein:
- ABAT, ACLY, ACOX1, ACTBL2, ADSL, ANXA1, ANXA3, APLP2, ARMCX3, BAG5, BCKDHA, CHCHD1, CHMP2B, CNN2, COTL1, COX7A2L, CSRP1, CYB5A, DDRGK1, DMD, DNPEP, EIF4G1, ESR2, FHL2, FLNA, GPS1, H2AC11, H2AZ1, H4C1, HMGN1, HNRNPC, ISG15, ISYNA1, ITGAV, KPRP, LDHB, LGALS7, LMNA, LMNB1, LMNB2, LPP, MAP4, MATR3, MOGS, MX1, MYO15A, NASP, NFKB2, NFS1, NLN, NPC2, PIP, PNKD, POFUT1, PPL, PRAF2, PREX1, PRSS8, REEP5, RPL38, RPS16, RPS18, RPS25, RPS29, S100A16, S100A8, S100A9, SDHB, SEPHS1, SLK, SRPRA, STAT1, SYAP1, THOC2, TIMM10B, CNOT12, TOMM40, TOP2B, TPR, TTC9C, UBE2L6, UBTF, UGDH, VAT1, VCL (PMID 20884965)
- CASP3, CCND1, MYC, RELA (PMID 21078540)
- BCL2, BCL2L1 (PMID 12791511)
- DNMT1, DNMT3B (PMID 19221000)
- HDAC1, MECP2 (PMID 23593078)
- INHBA, SMAD3 (PMID 22228119)
- SULT1E1, UGT1A1 (PMID 18634814)
- ABCB1 (PMID 34217736)
- ABCG2 (PMID 26850786)
- AKT1 (PMID 24299158)
- CDKN1A (PMID 17051425)
- ESR1 (PMID 11502892)
- ID1 (PMID 21554132)
- JUN (PMID 24685904)
- MMP14 (PMID 16598420)
- MMP9 (PMID 15256057)
- PCNA (PMID 16149052)
- PTGS2 (PMID 19723084)
- VEGFA (PMID 19005980)
- XIAP (PMID 18546268)

Genistein results in increased expression of protein:
- ACY1, ANKRD36B, APRT, ARMC10, ASNS, BTBD8, CANX, CBX5, CCDC25, CD9, CLDN1, CNPY2, COMTD1, CRIP1, EFHD1, ELOVL1, EPHX2, FGFR2, GIPC1, GOT2, H1-0, H1-2, H1-4, H1-5, H2AC11, H2AC4, H2BC15, H4C1, HNRNPA2B1, HNRNPC, HNRNPUL2, HSD17B8, HSPA9, ISYNA1, KIAA0753, KRT18, KRT19, KRT8, LAMP2, LMNA, LYRM7, MATR3, MGP, MRM3, MRPL20, MUC1, MYH10, MYH14, MYH9, MYL12B, MYL6, NBN, NFAT5, NHERF1, NIBAN1, NPM1, NUMA1, PIP, PRMT1, PTGR2, PYGB, RAB18, RCN1, REEP5, RNPEP, RPL23AP37, S100A9, SEPHS1, SLC3A2, SLC7A5, TFRC, TMEM120A, TMT1A, TP53I3, TRMT112, TTBK2, CHMP3 (PMID 20884965)
- CCND1, CDKN1B, PTEN (PMID 15829497)
- BRCA1, BRCA2 (PMID 16434996)
- CAT, SOD2 (PMID 20673057)
- CDH2, CDK5 (PMID 16149052)
- FADD, FASLG (PMID 24299158)
- ABCB1 (PMID 18634814)
- ABCC2 (PMID 21689630)
- AR (PMID 12391264)
- ATF3 (PMID 21554132)
- BAK1 (PMID 33347704)
- BAX (PMID 20219070)
- CCNB1 (PMID 19038232)
- CDKN1A (PMID 11322924)
- CXCL12 (PMID 22549810)
- CYP19A1 (PMID 21854827)
- EP300 (PMID 26768552)
- ESR2 (PMID 16033089)
- FOS (PMID 15090535)
- HOXA10 (PMID 16632680)
- NFE2L2 (PMID 21573189)
- PGR (PMID 10376965)
- SP1 (PMID 24685904)
- SULT2A1 (PMID 23352501)
- TFF1 (PMID 24284790)
- TP53 (PMID 19800779)
- VDR (PMID 12710998)

Genistein affects the expression of mRNA:
- AHCYL1, ATP8B2, CARS1, CCN2, CDC42EP3, CREB5, DDAH2, DGKE, DNASE1, DUSP5, ELL2, EML6, ERLN, FAM241A, FOS, G0S2, GALM, GCLC, GPRC5A, HIVEP2, ITGB3, ITGB6, KLF4, KRT23, LIMK2, LIX1, MAL, ME1, MMP10, MYCN, NDRG2, PALMD, PDCD4, PLXNA4, PMAIP1, POC1B, PSPH, PTEN, PTGS1, PTGS2, PXK, RAPGEF3, RASL11B, REPS2, SETBP1, SIPA1L2, SLC2A12, SLC30A1, SLC3A1, SLC6A6, SLFN5, SORBS2, SOSTDC1, STXBP6, TAGLN, TMEM64, TMPRSS4, TRDV3, WLS (PMID 26865667)
- ASPM, BUB1, BUB1B, CCNA2, CCNB1, CCNB2, CDC20, CDCA5, CDK1, CENPE, CENPF, CIT, DLGAP5, GTSE1, KIF2C, NCAPG, PBK, SPAG5, TTK (PMID 18847459)
- NRP1, NRP2 (PMID 16399490)
- CYP27B1 (PMID 17659868)
- PLA2G4A (PMID 22228119)

Genistein results in decreased activity of protein:
- CYP19A1, HSD17B1 (PMID 15876411)
- CYP2C19, CYP2C9 (PMID 29753067)
- MAPK1, MAPK3 (PMID 20673057)
- MMP2, MMP9 (PMID 16598420)
- ABCC1 (PMID 15581599)
- CDK4 (PMID 21161820)
- COMT (PMID 18192686)
- CYP1A1 (PMID 18497090)
- CYP1A2 (PMID 20806393)
- CYP1B1 (PMID 15479032)
- CYP24A1 (PMID 15955619)
- CYP3A4 (PMID 21053930)
- DIO1 (PMID 30561685)
- ESRRA (PMID 24457025)
- GLRA1 (PMID 20719748)
- MBD2 (PMID 19221000)
- SLC2A1 (PMID 14642735)
- SULT1E1 (PMID 16914110)
- TPO (PMID 21809831)
- UGT1A1 (PMID 16051636)

Genistein results in increased activity of protein:
- AR, NR1I2 (PMID 28728110)
- JUN, SP1 (PMID 17088408)
- ABCB1 (PMID 34217736)
- CASP3 (PMID 12791511)
- CASP9 (PMID 20219070)
- CFTR (PMID 12914781)
- CKB (PMID 16621514)
- CYP19A1 (PMID 15319488)
- CYP1A1 (PMID 19766177)
- CYP27B1 (PMID 15795327)
- ESR1 (PMID 11485867)
- ESR2 (PMID 16118406)
- MBD2 (PMID 30684530)
- NOS3 (PMID 16840783)

Genistein results in increased phosphorylation of protein:
- CDK1, CHEK2, MAP2K1, MAP2K2, RAF1 (PMID 19038232)
- ATM, H2AX (PMID 15177039)
- MAPK1, MAPK3 (PMID 16840783)
- PTK2 (PMID 12421874)

Genistein binds to protein:
- AHR (PMID 20436506)
- AKT1 (PMID 16789737)
- ESR1 (PMID 11162928)
- ESR2 (PMID 10964929)
- SHBG (PMID 25349334)
- THRA (PMID 29688519)

Genistein results in increased cleavage of protein:
- BID, CASP9 (PMID 24299158)
- CASP3 (PMID 33347704)
- PARP1 (PMID 12791511)

Genistein affects the activity of protein:
- ABCC1 (PMID 9334814)
- AHR (PMID 19286049)
- CYP27B1 (PMID 17659868)

Genistein results in decreased phosphorylation of protein:
- AKT1 (PMID 15829497)
- CDK1 (PMID 10601582)
- MAPK11 (PMID 19497411)

Genistein results in increased activity of protein mutant form:
- AR (PMID 12391264)
- CFTR (PMID 15163550)

Genistein results in decreased secretion of protein:
- CCL2, IL6 (PMID 20816778)

Genistein results in decreased expression of:
- CCNA2, PCNA (PMID 21161820)

Genistein results in increased expression of:
- CDH1 (PMID 29899271)
- CDKN1A (PMID 21161820)

Genistein results in increased secretion of protein:
- CXCL12 (PMID 20549624)
- VEGFA (PMID 18252963)

Genistein analog results in decreased activity of protein:
- ABCC1 (PMID 15916776)

Genistein results in decreased methylation of promoter:
- BTG3 (PMID 19221000)

Genistein affects the expression of protein:
- CCNB1 (PMID 10601582)

Genistein affects the localization of protein mutant form:
- CFTR (PMID 15191910)

Genistein results in increased methylation of promoter:
- COMT (PMID 30684530)

Genistein affects the localization of protein:
- CYCS (PMID 16924424)

Genistein results in increased activity of protein alternative form:
- ESR2 (PMID 17266178)

Genistein results in increased expression of mRNA alternative form:
- ESR2 (PMID 16596234)

Genistein results in increased expression of protein modified form:
- H3-4 (PMID 19221000)

Genistein results in increased mutagenesis of gene:
- KMT2A (PMID 17468513)

Genistein results in decreased susceptibility to protein:
- LEP (PMID 11342529)

Genistein results in increased susceptibility to protein:
- TNFSF10 (PMID 19497411)

Genistein affects the expression of mRNA alternative form:
- UBE2C (PMID 18847459)

Interactions in context:
- ESR2 promotes the reaction [Genistein results in decreased expression of ABAT protein] (PMID 20884965)
- [Genistein co-treated with daidzein co-treated with glycitein] results in decreased expression of ABCA1 mRNA (PMID 16963248)
- Fulvestrant inhibits the reaction [Genistein results in increased expression of ABCB1 protein] (PMID 24685904)
- Genistein promotes the reaction [ABCB1 protein results in decreased uptake of Rhodamine 123] (PMID 34217736)
- Genistein promotes the reaction [Quercetin results in increased activity of ABCB1 protein] (PMID 34217736)
- Genistein results in increased expression of and results in increased activity of ABCB1 protein (PMID 24685904)
- Genistein affects the reaction [ABCC1 protein results in increased uptake of Leukotriene C4] (PMID 11306701)
- Genistein promotes the reaction [ABCC1 protein results in increased uptake of Glutathione] (PMID 12485947)
- Glutathione promotes the reaction [Genistein affects the reaction [ABCC1 protein results in increased uptake of Leukotriene C4]] (PMID 11306701)
- Fulvestrant inhibits the reaction [Genistein results in increased expression of ABCC2 protein] (PMID 24685904)
- Genistein inhibits the reaction [ABCC2 protein affects the export of ochratoxin A] (PMID 15955639)
- Genistein promotes the reaction [RXRA protein binds to ABCC2 promoter] (PMID 21689630)
- Genistein results in increased expression of and results in increased activity of ABCC2 protein (PMID 24685904)
- Resveratrol inhibits the reaction [Genistein promotes the reaction [RXRA protein binds to ABCC2 promoter]] (PMID 21689630)
- Resveratrol inhibits the reaction [Genistein results in increased expression of ABCC2 mRNA] (PMID 21689630, 26394120)
- Resveratrol inhibits the reaction [Genistein results in increased expression of ABCC2 protein] (PMID 21689630, 26394120)
- Fulvestrant inhibits the reaction [Genistein results in decreased expression of ABCG2 protein] (PMID 26850786)
- Genistein inhibits the reaction [ABCG2 protein results in increased export of bisbenzimide ethoxide trihydrochloride] (PMID 26850786)
- Genistein inhibits the reaction [ABCG2 protein results in increased export of Glyburide] (PMID 26850786)
- Genistein promotes the reaction [ABCG2 protein polymorphism results in decreased export of bisbenzimide ethoxide trihydrochloride] (PMID 26850786)
- Genistein promotes the reaction [ABCG2 protein polymorphism results in decreased export of Glyburide] (PMID 26850786)
- ESR2 promotes the reaction [Genistein results in decreased expression of ACLY protein] (PMID 20884965)
- ESR2 promotes the reaction [Genistein results in decreased expression of ACOX1 protein] (PMID 20884965)
- [daidzein co-treated with daidzin co-treated with genistin co-treated with Genistein co-treated with glycitin co-treated with glycitein] results in decreased expression of ACSL3 mRNA (PMID 27424125)
- ESR1 promotes the reaction [Genistein results in decreased expression of ACTBL2 protein] (PMID 20884965)
- ESR2 promotes the reaction [Genistein results in increased expression of ACY1 protein] (PMID 20884965)
- [Genistein co-treated with daidzein co-treated with glycitein] results in decreased expression of ADD2 mRNA (PMID 16963248)
- ESR2 promotes the reaction [Genistein results in decreased expression of ADSL protein] (PMID 20884965)
- ESR1 mutant form inhibits the reaction [Genistein results in increased expression of AGT mRNA] (PMID 25136773)
- [Genistein co-treated with Methylcholanthrene] affects the activity of AHR protein (PMID 19286049)
- [Genistein co-treated with Tetrachlorodibenzodioxin] affects the activity of AHR protein (PMID 19286049)
- Genistein inhibits the reaction [Tetrachlorodibenzodioxin affects the localization of AHR protein] (PMID 20057149)
- Genistein inhibits the reaction [Arsenic Trioxide results in increased phosphorylation of and results in increased activity of AKT1 protein] (PMID 21078540)
- Genistein inhibits the reaction [bisphenol A results in increased phosphorylation of AKT1 protein] (PMID 23933164)
- Genistein inhibits the reaction [Copper Sulfate results in increased phosphorylation of AKT1 protein] (PMID 24933099)
- Genistein inhibits the reaction [Estradiol results in increased phosphorylation of AKT1 protein] (PMID 23933164)
- Genistein inhibits the reaction [Oxygen deficiency results in increased expression of AKT1 mRNA] (PMID 23452621)
- Genistein inhibits the reaction [[sodium arsenite results in increased abundance of Arsenic] which results in increased phosphorylation of AKT1 protein] (PMID 33396024)
- Tretinoin inhibits the reaction [Genistein results in decreased phosphorylation of AKT1 protein] (PMID 19038232)
- Genistein inhibits the reaction [Oxygen deficiency results in increased expression of AKT2 protein] (PMID 23452621)
- Genistein inhibits the reaction [Oxygen deficiency results in increased expression of AKT2 protein modified form] (PMID 23452621)
- [daidzein co-treated with daidzin co-treated with genistin co-treated with Genistein co-treated with glycitin co-treated with glycitein] affects the expression of ALDH1A2 mRNA (PMID 27424125)
- Fulvestrant inhibits the reaction [[Genistein binds to ESR1 protein] which results in increased activity of ALPL protein] (PMID 12650720)
- [Genistein binds to ESR1 protein] which results in increased activity of ALPL protein (PMID 12650720)
- ESR2 promotes the reaction [Genistein results in increased expression of ANKRD36B protein] (PMID 20884965)
- [daidzein co-treated with daidzin co-treated with genistin co-treated with Genistein co-treated with glycitin co-treated with glycitein] affects the expression of ANPEP mRNA (PMID 27424125)
- ESR2 promotes the reaction [Genistein results in decreased expression of ANXA1 protein] (PMID 20884965)
- ESR2 promotes the reaction [Genistein results in decreased expression of ANXA3 protein] (PMID 20884965)
- ESR1 promotes the reaction [Genistein results in decreased expression of APLP2 protein] (PMID 20884965)
- ESR2 promotes the reaction [Genistein results in increased expression of APRT protein] (PMID 20884965)
- Genistein inhibits the reaction [[6-fluorotestosterone co-treated with Norgestrel] binds to and results in increased activity of AR protein] (PMID 33049310)
- Genistein inhibits the reaction [Stanozolol binds to and results in increased activity of AR protein] (PMID 29162470)
- Genistein results in increased activity of and results in increased localization of AR protein (PMID 12391264)
- ESR2 promotes the reaction [Genistein results in increased expression of ARMC10 protein] (PMID 20884965)
- ESR2 promotes the reaction [Genistein results in decreased expression of ARMCX3 protein] (PMID 20884965)
- Genistein affects the reaction [cobaltous chloride promotes the reaction [HIF1A protein binds to ARNT protein binds to EDN1 promoter]] (PMID 10939628)
- Genistein affects the reaction [Oxygen deficiency promotes the reaction [HIF1A protein binds to ARNT protein binds to EDN1 promoter]] (PMID 10939628)
- ESR1 promotes the reaction [Genistein results in increased expression of ASNS protein] (PMID 20884965)
- [ASRGL1 protein co-treated with Genistein] results in decreased expression of BCL2 protein (PMID 33347704)
- [ASRGL1 protein co-treated with Genistein] results in increased expression of BAK1 protein (PMID 33347704)
- [ASRGL1 protein co-treated with Genistein] results in increased expression of BAX protein (PMID 33347704)
- ASRGL1 protein promotes the reaction [Genistein results in increased cleavage of CASP3 protein] (PMID 33347704)
- Genistein inhibits the reaction [Oxygen deficiency results in increased expression of ATF1 mRNA] (PMID 23452621)
- 2-(2-amino-3-methoxyphenyl)-4H-1-benzopyran-4-one inhibits the reaction [Genistein results in increased phosphorylation of ATM protein] (PMID 19038232)
- 2-(4-morpholinyl)-8-phenyl-4H-1-benzopyran-4-one inhibits the reaction [Genistein results in increased phosphorylation of ATM protein] (PMID 19038232)
- ATM protein affects the reaction [Genistein results in increased expression of and results in increased phosphorylation of TP53 protein] (PMID 15177039)
- ATM protein affects the reaction [Genistein results in increased phosphorylation of H2AX protein] (PMID 15177039)
- Caffeine inhibits the reaction [Genistein results in increased phosphorylation of ATM protein] (PMID 19038232)
- U 0126 inhibits the reaction [Genistein results in increased phosphorylation of ATM protein] (PMID 19038232)
- [daidzein co-treated with daidzin co-treated with genistin co-treated with Genistein co-treated with glycitin co-treated with glycitein] results in increased expression of ATOH8 mRNA (PMID 27424125)
- [Genistein co-treated with daidzein co-treated with glycitein] results in decreased expression of ATP6V0A2 mRNA (PMID 16963248)
- ESR2 promotes the reaction [Genistein results in decreased expression of BAG5 protein] (PMID 20884965)
- Arsenic Trioxide promotes the reaction [Genistein results in increased expression of BAX protein] (PMID 20219070)
- [Calcitriol co-treated with Genistein] results in increased expression of BAX mRNA (PMID 15955619)
- [Genistein co-treated with TNFSF10 protein] results in increased expression of BAX protein (PMID 19497411)
- Genistein promotes the reaction [Arsenic Trioxide results in increased expression of BAX protein] (PMID 20219070)
- [Genistein co-treated with daidzein co-treated with glycitein] results in increased expression of BAZ1A mRNA (PMID 16963248)
- ESR1 promotes the reaction [Genistein results in decreased expression of BCKDHA protein] (PMID 20884965)
- [daidzein co-treated with daidzin co-treated with genistin co-treated with Genistein co-treated with glycitin co-treated with glycitein] results in decreased expression of BCKDK mRNA (PMID 27424125)
- Genistein inhibits the reaction [Oxygen deficiency results in increased expression of BCL10 mRNA] (PMID 23452621)
- Arsenic Trioxide promotes the reaction [Genistein results in decreased expression of BCL2 protein] (PMID 20219070)
